Transcription factor: IRF4 (interferon regulatory factor 4)
Species: Homo sapiens
Database: CollecTRI
Content: signed transcription factor to target gene interactions collected from curated and text-mined resources

Activated targets (25):
- IL9 (interleukin 9): CytReg, ExTRI, NTNU curated; PMID 20674401, 23913959
- CCL3 (C-C motif chemokine ligand 3): CytReg; PMID 22698399
- IL12A (interleukin 12A): CytReg; PMID 19164128
- PRDM1 (PR/SET domain 1): ExTRI, GEREDB; PMID 16919487, 20064451
- ALDH1A2 (aldehyde dehydrogenase 1 family member A2): GOA; PMID 30413670
- IKZF1 (IKAROS family zinc finger 1): ExTRI, NTNU curated; PMID 22535200
- IL4 (interleukin 4): CytReg, ExTRI, GEREDB, IntAct, Pavlidis2021, SIGNOR; PMID 11956291, 12374808, 19592658, 21890374, 21957289, 26278622
- ZBTB20 (zinc finger and BTB domain containing 20): ExTRI, NTNU curated; PMID 24711583
- IL21 (interleukin 21): CytReg, GEREDB; PMID 19062315, 20697158, 22983707
- ITGAX (integrin subunit alpha X): GOA; PMID 28338898
- FCER2 (Fc epsilon receptor II): SIGNOR, TRRUST; PMID 11342629
- IL23A (interleukin 23 subunit alpha): CytReg; PMID 22983707
- CXCL9 (C-X-C motif chemokine ligand 9): CytReg, GEREDB; PMID 15959530
- IFIT3 (interferon induced protein with tetratricopeptide repeats 3): ExTRI, NTNU curated; PMID 23804715
- IL13 (interleukin 13): CytReg, ExTRI; PMID 12374808, 21919915
- IL17A (interleukin 17A): CytReg, ExTRI, GEREDB; PMID 19062315, 20697158, 21305677, 22983707
- APOBEC3G (apolipoprotein B mRNA editing enzyme catalytic subunit 3G): ExTRI, NTNU curated; PMID 21078663
- AICDA (activation induced cytidine deaminase): ExTRI, GEREDB; PMID 16919487, 20299102
- TNF (tumor necrosis factor): CytReg; PMID 22698399
- IL2 (interleukin 2): CytReg, ExTRI; PMID 12374808, 21890374
- IFNG (interferon gamma): CytReg, ExTRI; PMID 20674401, 21816905
- ITGAM (integrin subunit alpha M): ExTRI, NTNU curated; PMID 24362890
- IFNB1 (interferon beta 1): CytReg; PMID 22698399
- IL10 (interleukin 10): CytReg, ExTRI; PMID 12374808, 18962896, 19592658, 21378976, 21440248, 22698399, 25870242, 28100679
- IL1B (interleukin 1 beta): CytReg, ExTRI; PMID 10453013, 11359842, 12676954, 16439360, 18566416

Repressed targets (11):
- TNFSF10 (TNF superfamily member 10): CytReg, ExTRI, NTNU curated; PMID 16172134, 22698399
- CD68 (CD68 molecule): DoRothEA-A, ExTRI, GEREDB, SIGNOR, TRRUST; PMID 12676954
- IRF3 (interferon regulatory factor 3): TRRUST; PMID 19955181
- BCL6 (BCL6 transcription repressor): TRRUST; PMID 17785200
- CCNB1 (cyclin B1): ExTRI, NTNU curated; PMID 12360402
- IFNA1 (interferon alpha 1): ExTRI, GEREDB; PMID 11533227, 14581002
- RUNX3 (RUNX family transcription factor 3): ExTRI, NTNU curated; PMID 21061442
- IL7 (interleukin 7): CytReg; PMID 22698399
- DNMT1 (DNA methyltransferase 1): GEREDB; PMID 19769942
- PMAIP1 (phorbol-12-myristate-13-acetate-induced protein 1): ExTRI, NTNU curated; PMID 21816905
- IL12B (interleukin 12B): CytReg; PMID 12876285

Targets with no sign in the literature, counted as activated by default (23):
- TRIM63 (tripartite motif containing 63): ExTRI; PMID 16272311
- IL15 (interleukin 15): ExTRI; PMID 12023365
- IRF5 (interferon regulatory factor 5): ExTRI; PMID 21454650, 22535200
- IRF1 (interferon regulatory factor 1): ExTRI; PMID 23975864
- INPP5D (inositol polyphosphate-5-phosphatase D): ExTRI; PMID 21680528
- TNFSF11 (TNF superfamily member 11): ExTRI; PMID 11425859, 24039733
- ACP5 (acid phosphatase 5, tartrate resistant): ExTRI; PMID 11425859
- TRIM21 (tripartite motif containing 21): ExTRI; PMID 23975864
- FKBP4 (FKBP prolyl isomerase 4): ExTRI; PMID 22285631
- CDKN1B (cyclin dependent kinase inhibitor 1B): ExTRI; PMID 21818355
- TERT (telomerase reverse transcriptase): ExTRI; PMID 19047367
- CIITA (class II major histocompatibility complex transactivator): ExTRI; PMID 24204280
- NOTCH2 (notch receptor 2): ExTRI; PMID 24323359
- SPI1 (Spi-1 proto-oncogene): ExTRI; PMID 16272311, 22446486
- TLR4 (toll like receptor 4): ExTRI, NTNU curated; PMID 16093364
- FAIM (Fas apoptotic inhibitory molecule): ExTRI; PMID 19843941
- IRF4 (interferon regulatory factor 4): ExTRI; PMID 16243976, 16272311, 16396836, 21818355, 25078688
- MS4A1 (membrane spanning 4-domains A1): TRRUST; PMID 19769942
- TSPO (translocator protein): ExTRI; PMID 22888789
- IL6 (interleukin 6): GEREDB; PMID 18535667
- KAT2B (lysine acetyltransferase 2B): ExTRI; PMID 24072880
- MCL1 (MCL1 apoptosis regulator, BCL2 family member): ExTRI; PMID 23926303
- HLA-E (major histocompatibility complex, class I, E): ExTRI; PMID 23776173
